Category: Peripheral blood mononuclear cells (PBMC)
Organism: Homo sapiens
Source: UniProt tissue, tissue

Members (2):
- GPR171, P2RY13